DDHD2 (Triacylglycerol hydrolase DDHD2, O94830), Homo sapiens
============================================================

Lipid metabolism enzyme curated in SwissLipids (SLP:000001070). Curated reactions: 5.

1. H2O + 1,2-di-(9Z-octadecenoyl)-sn-glycero-3-phosphate => (9Z)-octadecenoate + H+ + 2-(9Z-octadecenoyl)-sn-glycero-3-phosphate (RHEA:45129)
2. 1-hexadecanoyl-2-(9Z-octadecenoyl)-sn-glycero-3-phosphate + H2O => hexadecanoate + H+ + 2-(9Z-octadecenoyl)-sn-glycero-3-phosphate (RHEA:40944)
3. 1-hexadecanoyl-2-(9Z-octadecenoyl)-sn-glycero-3-phosphoethanolamine + H2O => H+ + 2-(9Z-octadecenoyl)-sn-glycero-3-phosphoethanolamine + hexadecanoate (RHEA:45133)
4. 1-hexadecanoyl-2-(9Z-octadecenoyl)-sn-glycero-3-phospho-L-serine + H2O => 2-(9Z-octadecenoyl)-sn-glycero-3-phospho-L-serine + hexadecanoate + H+ (RHEA:43969)
5. 1-hexadecanoyl-2-(9Z-octadecenoyl)-sn-glycero-3-phosphocholine + H2O => 2-(9Z-octadecenoyl)-sn-glycero-3-phosphocholine + hexadecanoate + H+ (RHEA:38784)